transaldolase (type I) (EC 2.2.1.2): catalytic mechanism

Transaldolase (TAL) is an enzyme of the pentose phosphate pathway (PPP) found almost ubiquitously in the three domains of life (Archaea, Bacteria, and Eukarya). It is important for the balance of metabolites in the pentose-phosphate pathway, and catalyses the reversible transfer of a three-carbon ketol unit from sedoheptulose 7-phosphate to glyceraldehyde 3-phosphate to form erythrose 4-phosphate and fructose 6-phosphate. This enzyme, together with transketolase, provides a link between the glycolytic and pentose-phosphate pathways.
Reference protein: Transaldolase B, talB (P0A870) of Escherichia coli (strain K12)
Reaction: D-erythrose 4-phosphate(2-) (CHEBI:16897) + D-fructose 6-phosphate(2-) (CHEBI:57579) => D-glyceraldehyde 3-phosphate(2-) (CHEBI:59776) + sedoheptulose 7-phosphate(2-) (CHEBI:57483)

Mechanism proposal 1 (rating 3 of 3): In this proposal the Asp 17 is no longer taking part in the catalytic mechanism, instead Glu 96 takes its role as general acid/base. Firstly Glu96 actS as a general base and deprotonates the conserved Lys132 in TalB via the catalytic water molecule to facilitate the nucleophilic attack of the NH2 group on the carbonyl carbon atom of Fructose 6-phosphate. The nucleophilic attack is followed by a protonation of the di-polar alkoxide in which the NH2R+ group serves as a proton source. Next, the Glu–H2O dyad acts as a general acid in the protonation of the C2-OH group of the neutral carbinolamine intermediate. Finally, a water molecule is released and the Schiff base intermediate is formed. Then Glu 96 deprotonates a water so that it can act as a base which will deprotonate the C4-OH and results in the heterolytic cleavage and the release of D-glyceraldehyde 3-phosphate. The DHA moiety is still bound to the lysyl residue as a carbanion which will undergo an isomerisation in which an electron pair will be transferred to the Nitrogen of Lys 132. The Lysine bound intermediate attacks the carbonyl carbon of D-erythrose 4-phosphate and the oxyanion formed will deprotonate Glu 96. Glu 96 then deprotonates a water which will attack the carabamylated carbon of the intermediate. Lastly Lys 132 deprotonates a bound waterwhich will initiate an elimination and result in the release of D-sedoheptulose 7-phosphate product from the enzyme. The active site is regenerated via protonation of Lys 132 by a bound water which in turn will accept a proton from Glu 96.
Step 1. Glu96 deprotonatesa water which in turn accepts a proton from Lys132.
Step 2. Lys132 nucleophilically attacks the carbonyl carbon meanwhile the oxyanion produced is also protonated by Lys132
Step 3. To form the Fructose 6-phosphate Schiff base which elimates the hydroxyl group which will then accept a proton from the catalytic water which will then accepts a proton from Glu96.
Step 4. Glu96 deprotonates water so that it can act as a base which deprotonates the C4-OH and results in the heterolytic cleavage and the release of the first product, G3P.
Step 5. The carbanion undergoes an isomerisation in which the lone pair of electrons migrate to the nitrogen of Lys132.
Step 6. The lysine-bound intermediate attacks the carbonyl carbon of the D-erythrose 4-phosphate substrate in a 1,4-nucleophilic addition. The formed oxyanion deprotonates Glu96.
Step 7. Glu96 deprotonates a water molecule, which attacks the carbamylated carbon of the intermediate in a nucleophilic addition.
Step 8. Lys132 deprotonates the bound water, initiating an elimination reaction that releases the D-sedoheptulose 7-phosphate product from the enzyme.
Step 9. Regeneration of the active site in which the Lys132 deprotonates a bound water that in turn deprotonates Glu96.
Chemical components: bimolecular nucleophilic addition, enzyme-substrate complex formation, michael addition, inferred reaction step, overall product formed, bimolecular elimination, intermediate terminated, proton relay, enzyme-substrate complex cleavage, native state of enzyme regenerated, unimolecular elimination by the conjugate base, tautomerisation (not keto-enol), intermediate collapse, overall reactant used, schiff base formed, intermediate formation, proton transfer
References: doi:10.1002/cctc.201500478; Twisted Schiff base intermediates and substrate locale revise transaldolase mechanism. (PMID:21857661)

Mechanism proposal 2 (rating 1 of 3): Glu96 activates the catalytic lysine, which attacks the carbonyl carbon of D-fructose 6-phosphate in a nucleophilic addition. The generated oxyanion is reprotonated from water, which in turn deprotonates the now bound lysine. Lys132 initiates an elimination of the hydroxide group, which deprotonates the Glu96 to form water. Asp17 deprotonates the hydroxide group gamma to the carbamylated carbon, initiating a bimolecular elimination of the product D-glyceraldehyde 3-phosphate from the covalently bound intermediate and resulting in a carbanion. The carbanion undergoes an isomerisation in which the lone pair of electrons migrate to the nitrogen of Lys132. The final steps of this mechanism are the reverse of the first half of the reaction [PMID:11298760]. There is a crystallographic water molecule between Glu96 and Lys132 which is involved in catalysis.
Step 1. Initial activation of Lys132 in which Glu96 deprotonates a bound water that in turn deprotonates Lys132.
Step 2. Lys132 attacks the carbonyl carbon of D-fructose 6-phosphate in a nucleophilic addition. The generated oxyanion is reprotonated from water, which in turn deprotonates the now bound lysine
Step 3. Lys132 initiates an elimination of the hydroxide group, which deprotonates the Glu96 to form water.
Step 4. Asp17 deprotonates the hydroxide group gamma to the carbamylated carbon, initiating a bimolecular elimination of the product D-glyceraldehyde 3-phosphate from the covalently bound intermediate and resulting in a carbanion.
Step 5. The carbanion undergoes an isomerisation in which the lone pair of electrons migrate to the nitrogen of Lys132.
Step 6. The lysine-bound intermediate attacks the carbonyl carbon of the D-erythrose 4-phosphate substrate in a 1,4-nucleophilic addition. The formed oxyanion deprotonates Asp17.
Step 7. Glu96 deprotonates a water molecule, which attacks the carbamylated carbon of the intermediate in a nucleophilic addition.
Step 8. Lys132 deprotonates the bound water, initiating an elimination reaction that releases the D-sedoheptulose 7-phosphate product from the enzyme.
Step 9. Regeneration of the active site in which the Lys132 deprotonates a bound water that in turn deprotonates Glu96.
Chemical components: bimolecular nucleophilic addition, enzyme-substrate complex formation, michael addition, intermediate terminated, bimolecular elimination, overall product formed, native state of enzyme regenerated, proton relay, enzyme-substrate complex cleavage, unimolecular elimination by the conjugate base, tautomerisation (not keto-enol), intermediate collapse, dehydration, overall reactant used, schiff base formed, intermediate formation, proton transfer
References: Identification of catalytically important residues in the active site ofEscherichia colitransaldolase (PMID:11298760)

Catalytic residues:
- Phe178 (Phe178 in PDB 1onr chain A, CATH 3.20.20.70): steric role
- Asp17 (Asp17 in PDB 1onr chain A, CATH 3.20.20.70): hydrogen bond acceptor, hydrogen bond donor, proton acceptor, proton donor
- Glu96 (Glu96 in PDB 1onr chain A, CATH 3.20.20.70): electrostatic stabiliser, hydrogen bond acceptor, hydrogen bond donor, proton acceptor, proton donor
- Lys132 (Lys132 in PDB 1onr chain A, CATH 3.20.20.70): covalently attached, electron pair acceptor, electron pair donor, hydrogen bond acceptor, hydrogen bond donor, nucleofuge, nucleophile, proton acceptor, proton donor
- Thr156 (Thr156 in PDB 1onr chain A, CATH 3.20.20.70): electrostatic stabiliser, hydrogen bond donor
